MurR - Streptococcaceae
Streptococcaceae, RegPrecise 3

Biological process: N-acetylmuramate utilization
Effector: N-acetylmuramate-6-phosphate
Regulator family: RpiR
Regulator type: Transcription factor
Regulation mode: repressor
Genomes: Lactococcus lactis subsp. cremoris SK11 (4 genes); Lactococcus lactis subsp. lactis Il1403 (5 genes)
Most common sites: AAACGAAATAATATTTCTTAA, GCTTGAAATAATAATTCGTTT, CAATGAAATAATATTTCAAAA, ACTTGAAATAATAATTCTTTT

Regulated gene orthologs, most conserved first:
- murX (Predicted outer membrane protein): 2 of 2 genomes (LACR_1240, L143292)
- murQ (N-acetylmuramic acid 6-phosphate etherase (EC 4.2.-.-)): 2 of 2 genomes (LACR_1241, L144334)
- murP (MurNAc-specific PTS system, EIIBC component): 2 of 2 genomes (LACR_1242, L145238)
- murR (N-acetylmuramate utilization transcriptional regulator MurR, RpiR family): 2 of 2 genomes (LACR_1243, L147291)
